ADAMTS8 (Homo sapiens): relations recorded in Comparative Toxicogenomics Database

ADAMTS8 is affected by 17beta-estradiol [PMID 17404688, 20226447, 20660070]; 4,4'-sulfonyldiphenol [PMID 31601247]; 5-aza-2'-deoxycytidine [PMID 23300844]; 8-Br-cAMP [PMID 22079614]; Aflatoxin B2 alpha [PMID 30157460]; N(alpha)-methyl-L-tryptophan [PMID 31054353]; benzo[a]pyrene [PMID 27901495]; bisphenol A [PMID 31601247]; butanal [PMID 26079696]; cisplatin [PMID 23300844]; doxorubicin [PMID 29803840, 30031762, 36227756]; fulvestrant [PMID 31601247]; ibuprofen [PMID 17070997]; nickel atom [PMID 24768652, 25583101]; paracetamol [PMID 22230336, 26690555, 33387578]; pentanal [PMID 26079696]; progesterone [PMID 17404688, 20226447, 20660070]; rofecoxib [PMID 17070997]; sodium arsenite [PMID 28589171]; triclosan [PMID 30510588].